Pathway: glycerophospholipid metabolism
Organism: Dehalococcoides mccartyi (strain CBDB1)

Class: Membrane lipid metabolism

Member: Glycerol-3-phosphate dehydrogenase [NAD(P)+], gene gpsA (cbdbA1356), UniProt Q3ZYV3, EC 1.1.1.94
  dihydroxyacetone phosphate + NADH + H(+) => sn-glycerol 3-phosphate + NAD(+) [RHEA:11092]
  dihydroxyacetone phosphate + NADPH + H(+) => sn-glycerol 3-phosphate + NADP(+) [RHEA:11096]
  Location: Cytoplasm
  Function: Catalyzes the reduction of the glycolytic intermediate dihydroxyacetone phosphate (DHAP) to sn-glycerol 3-phosphate (G3P), the key precursor for phospholipid synthesis.
  Evidence for the pathway: by sequence model
